Organism: Pseudomonas aeruginosa PAO1
Location: Cytoplasmic
General function: negative regulation of transcription, DNA-templated, negative regulation of transmembrane transport, negative regulation of protein secretion, regulation of transcription, DNA-templated, negative regulation of transcription, DNA-templated, negative regulation of transmembrane transport
Specific function: transcription regulatory region DNA binding, sequence-specific DNA binding transcription factor activity

Gene Ontology
Component: intracellular
Function: transcription regulatory region DNA binding; sequence-specific DNA binding transcription factor activity
Process: negative regulation of transcription, DNA-templated; negative regulation of transmembrane transport; negative regulation of protein secretion; regulation of transcription, DNA-templated; negative regulation of transcription, DNA-templated; negative regulation of transmembrane transport

Protein: multidrug resistance operon repressor MexR (mexR, PA0424)